Curated chemical-gene interactions, Comparative Toxicogenomics Database
Organism: Chironomus tentans

The compound results in decreased expression of mRNA:
- HBA, HBB (PMID 16624371)

The compound results in increased expression of mRNA:
- HSC70, HSP70 (PMID 16624371)

The compound results in decreased activity of protein:
- ACHE (PMID 11534899)

Interactions in context:
- Atrazine promotes the reaction [the compound results in decreased activity of ACHE protein] (PMID 11534899)
- [the compound co-treated with cyanazine co-treated with Atrazine] results in decreased activity of ACHE protein (PMID 11878473)

Compound: Chlorpyrifos (MeSH D004390)
